Organism: Mesorhizobium japonicum (strain LMG 29417 / CECT 9101 / MAFF 303099) (Mesorhizobium loti (strain MAFF 303099))

Sub-pathway: UMP from uracil
Step 1 of 1: Uracil phosphoribosyltransferase, gene upp (mll3162), UniProt Q98GV3, EC 2.4.2.9
  UMP + diphosphate = 5-phospho-alpha-D-ribose 1-diphosphate + uracil [RHEA:13017]
  Cofactors: Mg(2+)
  Regulation: Allosterically activated by GTP.
  Evidence for the pathway: by sequence model

Pathway: UMP biosynthesis via salvage pathway (pyrimidine metabolism) in Mesorhizobium japonicum (strain LMG 29417 / CECT 9101 / MAFF 303099) (Mesorhizobium loti (strain MAFF 303099)).
